Pathway: trehalose biosynthesis
Organism: Escherichia coli (strain ATCC 8739 / DSM 1576 / NBRC 3972 / NCIMB 8545 / WDCM 00012 / Crooks)

Class: Glycan biosynthesis

Member: Trehalose-6-phosphate synthase, gene otsA (EcolC_1738), UniProt B1J0J4, EC 2.4.1.15
  D-glucose 6-phosphate + UDP-alpha-D-glucose = alpha,alpha-trehalose 6-phosphate + UDP + H(+) [RHEA:18889]
  Function: Probably involved in the osmoprotection via the biosynthesis of trehalose. Catalyzes the transfer of glucose from UDP-alpha-D-glucose (UDP-Glc) to D-glucose 6-phosphate (Glc-6-P) to form trehalose-6-phosphate. Acts with retention of the anomeric configuration of the UDP-sugar donor.
  Evidence for the pathway: by similarity
